Reaction catalysed:
- 5-(4-acetoxybut-1-ynyl)-2,2'-bithiophene + H2O = 5-(4-hydroxy-but-1-ynyl)-2,2'-bithiophene + acetate + H(+)
Rhea reactions: 5-(4-acetoxybut-1-ynyl)-2,2'-bithiophene + H2O = 5-(4-hydroxy-but-1-ynyl)-2,2'-bithiophene + acetate + H(+) (RHEA:11548)

This is EC 3.1.1.54, acetoxybutynylbithiophene deacetylase.
Class: Hydrolases (EC 3.-.-.-) > Acting on ester bonds (EC 3.1.-.-) > Carboxylic ester hydrolases (EC 3.1.1.-)
Comments:
- Highly specific.
